Pathway figure: Metabolic pathway of Inflammatory Response in humans
Paper: Study on Certain Biomarkers of Inflammation in Psoriasis Through “OMICS” Platforms. C. Rodríguez-Cerdeira, et al. Open Biochem J. 2014;8:21-34. PMC3970352, Fig. (2)
Automatic matches of the figure's words to Homo sapiens gene names (unchecked): TH, APC, CD4
